MDA-7/IL-24: Multifunctional Cancer Killing Cytokine
MDA-7/IL-24: Multifunctional Cancer Killing Cytokine. Mitchell E. Menezes, et al. Adv Exp Med Biol. ;818:127-153. PMC4633013, F4

GRP-78/BiP chaperone protein represents one of the key molecules targeted by MDA-7/IL-24. The cytokine dissociates the complex formed between GRP-78/BiP and PERK allowing activation of PERK and EIF2α protein. This, in turn, affects the global translation of proteins resulting in loss of pro-survival proteins like c-Flip, Mcl-1, Bcl-XL, and Bcl-2. Phosphorylated PERK also enhances the transcription of certain DNA damage response genes (i.e., GADD 34, GADD 45, GADD 153) in a PERK-dependent manner. Activation of PERK also results in increased levels of ROS and ceramide that affects autophagy pathway and triggers JNK and p38 signaling. Overall, these events disrupt the mitochondrial integrity by affecting the balance between pro-survival and pro-apoptotic proteins and eventually lead to growth inhibition and cell death (Figure modified from Dent et al. [], Copyright 2010, with permission from Elsevier)

Candidate Homo sapiens genes, from OCR of the figure and alias matching: CFLAR, MCL1, ATF4, RPS19BP1, MAPK14, MAPK8, MAPK9, BCL2L11, BAX, EIF2AK3, FIRRM, PPP1R15A, DDIT3, GADD45A, PTPA, MAPK1, MAPK3, MAPK11, MAPK12, MAPK13, MAPK10, CRK, AIMP2, GRAP2, AHSA1, POLDIP2, BAK1, MAP1LC3A
